# SMO2-2, sterol 4-alpha-methyl-oxidase 2-2 (Arabidopsis thaliana)

Lipid-related gene in the LIPID MAPS Proteome Database (LMP010622). Gene ID 817488. UniProt Q9ZW22.

Synonyms: ATSMO2; F16P2.23; F16P2_23; SMO2-2; STEROL 4-ALPHA-METHYL-OXIDASE 2; sterol 4-alpha-methyl-oxidase 2-2
EC Number: 1.14.13.72
Summary: Encodes a sterol 4-alpha-methyl-oxidase, specifically a 4-alpha-methyl-delta-7-sterol-4alpha-methyl-oxidase.
Catalytic Activity: 3-beta-hydroxy-4-beta-methyl-5-alpha-cholest- 7-ene-4-alpha-carbaldehyde + NAD(P)H + O(2) = 3-beta-hydroxy-4- beta-methyl-5-alpha-cholest-7-ene-4-alpha-carboxylate + NAD(P)(+) + H(2)O.
Catalytic Activity: 4,4-dimethyl-5-alpha-cholest-7-en-3-beta-ol + NAD(P)H + O(2) = 4-beta-hydroxymethyl-4-alpha-methyl-5-alpha- cholest-7-en-3-beta-ol + NAD(P)(+) + H(2)O.
Catalytic Activity: 4-beta-hydroxymethyl-4-alpha-methyl-5-alpha- cholest-7-en-3-beta-ol + NAD(P)H + O(2) = 3-beta-hydroxy-4-beta- methyl-5-alpha-cholest-7-ene-4-alpha-carbaldehyde + NAD(P)(+) + 2 H(2)O.
Cofactor: Name=Fe cation; Xref=ChEBI:CHEBI:24875; Evidence={ECO:0000250};
Function: Non-heme iron oxygenase involved in sterols biosynthesis. 24-ethylidenelophenol and 24-ethyllophenol are the preferred substrates. {ECO:0000269 PubMed:11707264}.
Similarity: Belongs to the sterol desaturase family. {ECO:0000305}.
Subcellular Location: Endoplasmic reticulum membrane {ECO:0000250}; Multi-pass membrane protein {ECO:0000250}.
KEGG pathways: Metabolic pathways; Steroid biosynthesis
Reactome pathways: Cholesterol biosynthesis; Synthesis of bile acids and bile salts
GO function: C-4 methylsterol oxidase activity (IGI); iron ion binding (IEA)
GO process: fatty acid biosynthetic process (IEA); sterol biosynthetic process (IGI)
GO component: endoplasmic reticulum (IEA); integral component of membrane (IEA); membrane (TAS)
Domains: Fatty_acid_hydroxylase